Reaction catalysed:
- reduced riboflavin + NADP(+) = riboflavin + NADPH + 2 H(+)
Rhea reactions: reduced riboflavin + NADP(+) = riboflavin + NADPH + 2 H(+) (RHEA:19377)

Swiss-Prot proteins (5 in 5 organisms):
- Aquarana catesbeiana (American bullfrog) (Rana catesbeiana): BLVRB (P55736)
- Bos taurus (Bovine): BLVRB (P52556)
- Homo sapiens (Human): BLVRB (P30043)
- Lentzea aerocolonigenes (Lechevalieria aerocolonigenes) (Saccharothrix aerocolonigenes): rbmH (Q8KI76)
- Mus musculus (Mouse): Blvrb (Q923D2)

This is EC 1.5.1.30, flavin reductase (NADPH).
Other names: flavine mononucleotide reductase; flavin mononucleotide reductase; FMN reductase (NADPH); NADPH:flavin oxidoreductase; NADPH:riboflavin oxidoreductase; NADPH dehydrogenase (flavin); NADPH-dependent FMN reductase; NADPH-flavin reductase; NADPH-FMN reductase; NADPH-specific FMN reductase; riboflavine mononucleotide reductase; riboflavin mononucleotide (reduced nicotinamide adenine dinucleotide phosphate) reductase; riboflavin mononucleotide reductase
Class: Oxidoreductases (EC 1.-.-.-) > Acting on the CH-NH group of donors (EC 1.5.-.-) > With NAD(+) or NADP(+) as acceptor (EC 1.5.1.-)
Comments:
- The enzyme from Entamoeba histolytica reduces riboflavin and galactoflavin, and, more slowly, FMN and FAD.
- NADH is oxidized more slowly than NADPH.
- Formerly EC 1.6.8.2.
